PTPRN2 (protein tyrosine phosphatase, receptor type, N polypeptide 2)
Signalling relations curated in SPIKE. Organism: Homo sapiens.

Interacts with: SPTBN4 (IP) [PMID 16713569]; UBQLN4 (IP) [PMID 16713569]; PTPRN2 [PMID 15978577]; PTPRN2 [PMID 15978577]; CKAP5 (Y2H) [PMID 17145710]